Reaction: 1-22:6(4Z,7Z,10Z,13Z,16Z,19Z)-2-lysophosphatidylethanolamine (MNXM1091658) + (5Z,8Z,11Z,14Z)-eicosatetraenoyl-CoA (MNXM1104493) = Phosphatidylethanolamine(22:6(4Z,7Z,10Z,13Z,16Z,19Z)/20:4(5Z,8Z,11Z,14Z)) (MNXM1093919) + CoA (MNXM727276)
Not balanced or not checked.
Compounds:
- 1-22:6(4Z,7Z,10Z,13Z,16Z,19Z)-2-lysophosphatidylethanolamine (MNXM1091658; biggM:1agpe226)
- (5Z,8Z,11Z,14Z)-eicosatetraenoyl-CoA (MNXM1104493; chebi:57368), C41H62N7O17P3S, charge -4, SMILES CCCCC/C=C\C/C=C\C/C=C\C/C=C\CCCC(=O)SCCNC(=O)CCNC(=O)[C@H](O)C(C)(C)COP(=O)([O-])OP(=O)([O-])OC[C@H]1O[C@@H](N2C=NC3=C2N=CN=C3N)[C@H](O)[C@@H]1OP(=O)([O-])[O-]
- Phosphatidylethanolamine(22:6(4Z,7Z,10Z,13Z,16Z,19Z)/20:4(5Z,8Z,11Z,14Z)) (MNXM1093919; biggM:pe226n3204n6)
- CoA (MNXM727276; chebi:57287), C21H32N7O16P3S, charge -4, SMILES CC(C)(COP(=O)([O-])OP(=O)([O-])OC[C@H]1O[C@@H](N2C=NC3=C2N=CN=C3N)[C@H](O)[C@@H]1OP(=O)([O-])[O-])[C@@H](O)C(=O)NCCC(=O)NCCS

The same reaction in each source database:
- BiGG: Coenzyme A + Phosphatidylethanolamine(22:6(4Z,7Z,10Z,13Z,16Z,19Z)/20:4(5Z,8Z,11Z,14Z)) = C20:4-CoA + 1-22:6(4Z,7Z,10Z,13Z,16Z,19Z)-2-lysophosphatidylethanolamine

Names: 2-lysophosphatidylethanolamine O-acyl transferase (22:6(4Z,7Z,10Z,13Z,16Z,19Z)/20:4(5Z,8Z,11Z,14Z))

Source identifiers: BiGG LPEAT_DHA_ARA_sn2_c
MetaNetX MNXR159350
